Nicotinate and nicotinamide metabolism
Source: KEGG, through Pathway Commons. Organism: Saccharomyces cerevisiae.
Linked maps: C5-Branched dibasic acid metabolism; Pyruvate metabolism; Tropane, piperidine and pyridine alkaloid biosynthesis
Genes (1): NPT1
Small molecules (19): 5-O-phosphono-alpha-D-ribofuranosyl diphosphate; ADP; ATP; D-ribosylnicotinic acid; L-glutamic acid; L-glutamine; N-ribosylnicotinamide; NAD; NMN zwitterion; adenosine 5'-monophosphate; alpha-D-ribose 1-phosphate; carbon dioxide; deamido-NAD(+); diphosphoric acid; nicotinamide; nicotinic acid; nicotinic acid D-ribonucleotide; phosphoric acid; quinolinic acid
These relations were computed from reaction records, so a cited paper may support only one of the underlying steps.

Network:
- Each of nicotinic acid D-ribonucleotide, nicotinic acid, 5-O-phosphono-alpha-D-ribofuranosyl diphosphate is consumed under control of NPT1.
- nicotinic acid D-ribonucleotide is used to produce 5-O-phosphono-alpha-D-ribofuranosyl diphosphate, ATP, nicotinic acid, quinolinic acid; deamido-NAD(+) [PMID 11248244, 11788603, 12359228, 12574164, 14516279, 16118205 and 1 more].
- Each of NAD, diphosphoric acid is used to produce ATP, NMN zwitterion.
- N-ribosylnicotinamide is used to produce alpha-D-ribose 1-phosphate, nicotinamide.
- nicotinic acid is used to produce D-ribosylnicotinic acid, nicotinic acid D-ribonucleotide.
- Each of L-glutamic acid, adenosine 5'-monophosphate is used to produce ATP, L-glutamine, deamido-NAD(+).
- NMN zwitterion is used to produce NAD, diphosphoric acid.
- alpha-D-ribose 1-phosphate is used to produce D-ribosylnicotinic acid, N-ribosylnicotinamide.
- quinolinic acid is used to produce nicotinic acid D-ribonucleotide.
- 5-O-phosphono-alpha-D-ribofuranosyl diphosphate is used to produce nicotinic acid D-ribonucleotide [PMID 9473669].
- nicotinamide is used to produce N-ribosylnicotinamide.
- L-glutamine is used to produce L-glutamic acid, adenosine 5'-monophosphate.
- deamido-NAD(+) is used to produce ATP, L-glutamic acid, nicotinic acid D-ribonucleotide; adenosine 5'-monophosphate [PMID 12547821].
- D-ribosylnicotinic acid is used to produce alpha-D-ribose 1-phosphate, nicotinic acid.
- NPT1 controls production of 5-O-phosphono-alpha-D-ribofuranosyl diphosphate, nicotinic acid, nicotinic acid D-ribonucleotide.
- nicotinic acid D-ribonucleotide reacts with ADP, carbon dioxide, diphosphoric acid, phosphoric acid.
- Each of NAD, adenosine 5'-monophosphate, deamido-NAD(+) reacts with diphosphoric acid.
- N-ribosylnicotinamide reacts with phosphoric acid.
- nicotinic acid reacts with 5-O-phosphono-alpha-D-ribofuranosyl diphosphate, alpha-D-ribose 1-phosphate.
- L-glutamic acid reacts with adenosine 5'-monophosphate, diphosphoric acid.
- alpha-D-ribose 1-phosphate reacts with nicotinamide.
- quinolinic acid reacts with 5-O-phosphono-alpha-D-ribofuranosyl diphosphate.
- L-glutamine reacts with deamido-NAD(+).
- phosphoric acid reacts with D-ribosylnicotinic acid.